# HutC regulon

Organism: Caulobacter crescentus CB15
Source: RegPrecise 3
Regulator type: Transcription factor
Regulation mode: repressor
Size: 6 genes in 2 operons
Method: comparative genomics reconstruction; positions are relative to the first gene's start codon

Regulated operons:
Operon hutF-hutC
  Site: AATATGTATAGACATATT at -40 (score 6.2)
  hutF (CC0961): Formiminoglutamic iminohydrolase (EC 3.5.3.13)
  hutC (CC0962): Histidine utilization repressor, GntR family
Operon hutI-hutH-hutG-hutU
  Site: AATATGTCTATACATATT at -62 (score 6.2)
  hutI (CC0960): Imidazolonepropionase (EC 3.5.2.7)
  hutH (CC0959): Histidine ammonia-lyase (EC 4.3.1.3)
  hutG (CC0958): N-formylglutamate deformylase (EC 3.5.1.68)
  hutU (CC0957): Urocanate hydratase (EC 4.2.1.49)

Biological process: Histidine utilization
Effector: cis-Urocanic acid
Regulator family: GntR/Others
Regulator locus tag: CC0962
Regulog: HutC - Caulobacterales
